A Model For Human Ventricular Tissue - M-cell variant (CellML model)

Publication: PMID 14656705

This variant of the model was created by Penny Noble of Oxford University, and represents the parameters given for the M-cell variant in Ten Tusscher et al. 2004. A stimulus protocol component has been added to the model to allow simulation of trains of action potentials (JL, 18/06/07). This file is known to run in PCEnv and COR. This model is also associated with a PCEnv session file.
Cardiac arrhythmias and sudden cardiac death are amongst the most common causes of premature death in the devloped world. However despite their prevalance, they remain relatively poorly understood. Mathematical models, which capture the function of the beating human heart, play an important role in cardiac research. In part this is because practical experiments on human hearts are limited, and animal hearts may differ significantly in their anatomy and physiology relative to the human heart. In addition, cardiac arrhythmias are three dimensional phenomena, while experimental observations are mainly limited to surface recordings.
Existing mathematical models of human ventricular cells include:
Priebe and Beuckelmann, Electrophysiological Model of the Human Ventricular Myocyte, 1998; and
Bernus et al. A Computationally Efficient Electrophysiological Model of Human Ventricular Cells, 2002.
However, these models have their limitations, such as the fact that several of the equations are based on animal data. The aim of the 2004 study by ten Tusscher et al., is to develop a new model for human ventricular cells that is based on recent experimetnal data and that is computationally efficient for large-scale spatial simulations. A schematic diagrma of the modl can be seen in below.
The model has been described here in CellML (the raw CellML description of the ten Tusscher et al. 2004 model can be downloaded in various formats as described in ).
The complete original paper reference is cited below:
A model for human ventricular tissue, K.H.W.J. ten Tusscher, D. Noble, P.J. Noble, and A.V. Panfilov, 2004, American Journal of Physiology , 286, H1573-H1589. (Full text (HTML) and PDF versions of the article are available to subscribers on the American Journal of Physiology website.) PubMed ID: 14656705

Component membrane
  values: V = -86.2 millivolt, R = 8314.47 joule per mole kelvin, T = 310 kelvin, F = 96485.3 coulomb per millimole, Cm = 0.185 microF per cm2, V_c = 0.016404 micrometre3
  d(V)/dtime = (-1) / 1 * (i_K1 + i_to + i_Kr + i_Ks + i_CaL + i_NaK + i_Na + i_b_Na + i_NaCa + i_b_Ca + i_p_K + i_p_Ca + i_Stim)
  Istim = i_Stim
Component reversal_potentials
  values: P_kna = 0.03 nanoA per millimolar
  E_Na = R * T / F * ln(Na_o / Na_i)
  E_K = R * T / F * ln(K_o / K_i)
  E_Ks = R * T / F * ln((K_o + P_kna * Na_o) / (K_i + P_kna * Na_i))
  E_Ca = 0.5 * R * T / F * ln(Ca_o / Ca_i)
Component inward_rectifier_potassium_current
  values: g_K1 = 5.405 nanoS per picoF
  alpha_K1 = 0.1 / (1 + exp(0.06 * (V - E_K - 200)))
  beta_K1 = (3 * exp(0.0002 * (V - E_K + 100)) + exp(0.1 * (V - E_K - 10))) / (1 + exp((-0.5) * (V - E_K)))
  xK1_inf = alpha_K1 / (alpha_K1 + beta_K1)
  i_K1 = g_K1 * xK1_inf * (V - E_K)
Component rapid_time_dependent_potassium_current
  values: g_Kr = 0.096 nanoS per picoF
  i_Kr = g_Kr * sqrt(K_o / 5.4) * Xr1 * Xr2 * (V - E_K)
Component rapid_time_dependent_potassium_current_Xr1_gate
  values: Xr1 = 0
  xr1_inf = 1 / (1 + exp((-26 - V) / 7))
  alpha_xr1 = 450 / (1 + exp((-45 - V) / 10))
  beta_xr1 = 6 / (1 + exp((V + 30) / 11.5))
  tau_xr1 = alpha_xr1 * beta_xr1
  d(Xr1)/dtime = (xr1_inf - Xr1) / tau_xr1
Component rapid_time_dependent_potassium_current_Xr2_gate
  values: Xr2 = 1
  xr2_inf = 1 / (1 + exp((V + 88) / 24))
  alpha_xr2 = 3 / (1 + exp((-60 - V) / 20))
  beta_xr2 = 1.12 / (1 + exp((V - 60) / 20))
  tau_xr2 = alpha_xr2 * beta_xr2
  d(Xr2)/dtime = (xr2_inf - Xr2) / tau_xr2
Component slow_time_dependent_potassium_current
  values: g_Ks = 0.062 nanoS per picoF
  i_Ks = g_Ks * Xs^2 * (V - E_Ks)
Component slow_time_dependent_potassium_current_Xs_gate
  values: Xs = 0
  xs_inf = 1 / (1 + exp((-5 - V) / 14))
  alpha_xs = 1100 / sqrt(1 + exp((-10 - V) / 6))
  beta_xs = 1 / (1 + exp((V - 60) / 20))
  tau_xs = alpha_xs * beta_xs
  d(Xs)/dtime = (xs_inf - Xs) / tau_xs
Component fast_sodium_current
  values: g_Na = 14.838 nanoS per picoF
  i_Na = g_Na * m^3 * h * j * (V - E_Na)
Component fast_sodium_current_m_gate
  values: m = 0
  m_inf = 1 / (1 + exp((-56.86 - V) / 9.03))^2
  alpha_m = 1 / (1 + exp((-60 - V) / 5))
  beta_m = 0.1 / (1 + exp((V + 35) / 5)) + 0.1 / (1 + exp((V - 50) / 200))
  tau_m = alpha_m * beta_m
  d(m)/dtime = (m_inf - m) / tau_m
Component fast_sodium_current_h_gate
  values: h = 0.75
  h_inf = 1 / (1 + exp((V + 71.55) / 7.43))^2
  alpha_h = {0.057 * exp((-(V + 80)) / 6.8) if V < -40; otherwise 0}
  beta_h = {2.7 * exp(0.079 * V) + 310000 * exp(0.3485 * V) if V < -40; otherwise 0.77 / (0.13 * (1 + exp((V + 10.66) / (-11.1))))}
  tau_h = 1 / (alpha_h + beta_h)
  d(h)/dtime = (h_inf - h) / tau_h
Component fast_sodium_current_j_gate
  values: j = 0.75
  j_inf = 1 / (1 + exp((V + 71.55) / 7.43))^2
  alpha_j = {((-25428) * exp(0.2444 * V) - 6.948e-06 * exp((-0.04391) * V)) * (V + 37.78) / (1 + exp(0.311 * (V + 79.23))) if V < -40; otherwise 0}
  beta_j = {0.02424 * exp((-0.01052) * V) / (1 + exp((-0.1378) * (V + 40.14))) if V < -40; otherwise 0.6 * exp(0.057 * V) / (1 + exp((-0.1) * (V + 32)))}
  tau_j = 1 / (alpha_j + beta_j)
  d(j)/dtime = (j_inf - j) / tau_j
Component sodium_background_current
  values: g_bna = 0.00029 nanoS per picoF
  i_b_Na = g_bna * (V - E_Na)
Component L_type_Ca_current
  values: g_CaL = 0.000175 nanoS per picoF
  i_CaL = g_CaL * d * f * fCa * 4 * V * F^2 / (R * T) * (Ca_i * exp(2 * V * F / (R * T)) - 0.341 * Ca_o) / (exp(2 * V * F / (R * T)) - 1)
Component L_type_Ca_current_d_gate
  values: d = 0
  d_inf = 1 / (1 + exp((-5 - V) / 7.5))
  alpha_d = 1.4 / (1 + exp((-35 - V) / 13)) + 0.25
  beta_d = 1.4 / (1 + exp((V + 5) / 5))
  gamma_d = 1 / (1 + exp((50 - V) / 20))
  tau_d = alpha_d * beta_d + gamma_d
  d(d)/dtime = (d_inf - d) / tau_d
Component L_type_Ca_current_f_gate
  values: f = 1
  f_inf = 1 / (1 + exp((V + 20) / 7))
  tau_f = 1125 * exp((-(V + 27)^2) / 240) + 80 + 165 / (1 + exp((25 - V) / 10))
  d(f)/dtime = (f_inf - f) / tau_f
Component L_type_Ca_current_fCa_gate
  values: fCa = 1
  alpha_fCa = 1 / (1 + (Ca_i / 0.000325)^8)
  beta_fCa = 0.1 / (1 + exp((Ca_i - 0.0005) / 0.0001))
  gama_fCa = 0.2 / (1 + exp((Ca_i - 0.00075) / 0.0008))
  fCa_inf = (alpha_fCa + beta_fCa + gama_fCa + 0.23) / 1.46
  tau_fCa = 2
  d_fCa = (fCa_inf - fCa) / tau_fCa
  d(fCa)/dtime = {0 if 0.01 * d_fCa > 0 and V > -60; otherwise d_fCa}
Component calcium_background_current
  values: g_bca = 0.000592 nanoS per picoF
  i_b_Ca = g_bca * (V - E_Ca)
Component transient_outward_current
  values: g_to = 0.294 nanoS per picoF
  i_to = g_to * r * s * (V - E_K)
Component transient_outward_current_s_gate
  values: s = 1
  s_inf = 1 / (1 + exp((V + 20) / 5))
  tau_s = 85 * exp((-(V + 45)^2) / 320) + 5 / (1 + exp((V - 20) / 5)) + 3
  d(s)/dtime = (s_inf - s) / tau_s
Component transient_outward_current_r_gate
  values: r = 0
  r_inf = 1 / (1 + exp((20 - V) / 6))
  tau_r = 9.5 * exp((-(V + 40)^2) / 1800) + 0.8
  d(r)/dtime = (r_inf - r) / tau_r
Component sodium_potassium_pump_current
  values: P_NaK = 1.362 picoA per picoF, K_mk = 1 millimolar, K_mNa = 40 millimolar
  i_NaK = P_NaK * K_o / (K_o + K_mk) * Na_i / (Na_i + K_mNa) / (1 + 0.1245 * exp((-0.1) * V * F / (R * T)) + 0.0353 * exp((-V) * F / (R * T)))
Component sodium_calcium_exchanger_current
  values: K_NaCa = 1000 picoA per picoF, K_sat = 0.1, alpha = 2.5, gamma = 0.35, Km_Ca = 1.38 millimolar, Km_Nai = 87.5 millimolar
  i_NaCa = K_NaCa * (exp(gamma * V * F / (R * T)) * Na_i^3 * Ca_o - exp((gamma - 1) * V * F / (R * T)) * Na_o^3 * Ca_i * alpha) / ((Km_Nai^3 + Na_o^3) * (Km_Ca + Ca_o) * (1 + K_sat * exp((gamma - 1) * V * F / (R * T))))
Component calcium_pump_current
  values: g_pCa = 0.825 nanoS per picoF, K_pCa = 0.0005 millimolar
  i_p_Ca = g_pCa * Ca_i / (Ca_i + K_pCa)
Component potassium_pump_current
  values: g_pK = 0.0146 nanoS per picoF
  i_p_K = g_pK * (V - E_K) / (1 + exp((25 - V) / 5.98))
Component calcium_dynamics
  values: Ca_i = 0.0002 millimolar, Ca_o = 2 millimolar, Ca_SR = 0.2 millimolar, g = 1, tau_g = 2 millisecond, a_rel = 0.016464 millimolar per millisecond, b_rel = 0.25 millimolar, c_rel = 0.008232 millimolar per millisecond, K_up = 0.00025 millimolar, V_leak = 8e-05 per millisecond, Vmax_up = 0.000425 millimolar per millisecond, Buf_c = 0.15 millimolar, K_buf_c = 0.001 millimolar, Buf_sr = 10 millimolar, K_buf_sr = 0.3 millimolar, V_sr = 0.001094 micrometre3
  i_rel = (a_rel * Ca_SR^2 / (b_rel^2 + Ca_SR^2) + c_rel) * d * g
  i_up = Vmax_up / (1 + K_up^2 / Ca_i^2)
  i_leak = V_leak * (Ca_SR - Ca_i)
  g_inf = {1 / (1 + (Ca_i / 0.00035)^6) if Ca_i < 0.00035; otherwise 1 / (1 + (Ca_i / 0.00035)^16)}
  d_g = (g_inf - g) / tau_g
  d(g)/dtime = {0 if 0.01 * d_g > 0 and V > -60; otherwise d_g}
  Ca_i_bufc = 1 / (1 + Buf_c * K_buf_c / (Ca_i + K_buf_c)^2)
  Ca_sr_bufsr = 1 / (1 + Buf_sr * K_buf_sr / (Ca_SR + K_buf_sr)^2)
  d(Ca_i)/dtime = Ca_i_bufc * (i_leak - i_up + i_rel - (i_CaL + i_b_Ca + i_p_Ca - 2 * i_NaCa) / (2 * V_c * F) * Cm)
  d(Ca_SR)/dtime = Ca_sr_bufsr * V_c / V_sr * (i_up - (i_rel + i_leak))
Component sodium_dynamics
  values: Na_i = 11.6 millimolar, Na_o = 140 millimolar
  d(Na_i)/dtime = (-(i_Na + i_b_Na + 3 * i_NaK + 3 * i_NaCa)) * Cm / (V_c * F)
Component potassium_dynamics
  values: K_i = 138.3 millimolar, K_o = 5.4 millimolar
  d(K_i)/dtime = (-(i_K1 + i_to + i_Kr + i_Ks + i_p_K + i_Stim - 2 * i_NaK)) * Cm / (V_c * F)
Component stimulus_protocol
  values: IstimStart = 100 millisecond, IstimEnd = 50000 millisecond, IstimAmplitude = -52 picoA per picoF, IstimPeriod = 1000 millisecond, IstimPulseDuration = 1 millisecond
  Istim = {IstimAmplitude if time >= IstimStart and time <= IstimEnd and time - IstimStart - floor((time - IstimStart) / IstimPeriod) * IstimPeriod <= IstimPulseDuration; otherwise 0}